# STK4 (serine/threonine kinase 4)

Organism: Homo sapiens
Source: PhosphoSitePlus kinase-substrate dataset
Notation: residue and position, then seven residues on each side, with modifiable residues in lower case

Substrates (23):
- MOB1A (MOB kinase activator 1A): T35 LLkHAEAtLGsGNLR in Mob1_phocein (in vivo and in vitro)
- IRF3 (interferon regulatory factor 3): T75 RDkPDLPtWkRNFRs in IRF (in vivo and in vitro); T253 PDPGMSLtDRGVMsY in IRF-3 (in vivo and in vitro)
- ITGA2 (integrin subunit alpha 2): S1180 IDETtELss______ (in vitro)
- NR4A1 (nuclear receptor subfamily 4 group A member 1): T366 AsPANLLtSLVRAHL (in vivo and in vitro)
- SIK3 (SIK family kinase 3): T221 TPGQLLKtWCGSPPY in Pkinase (in vitro)
- BECN1 (beclin 1): T108 GEASDGGtMENLSRR in BH3 (in vivo and in vitro)
- PRDX1 (peroxiredoxin 1): T183 GWkPGsDtIkPDVQk in 1-cysPrx_C (in vitro); T90 CHLAWVNtPkkQGGL in AhpC-TSA (in vitro); T18 PAPNFkAtAVMPDGQ in AhpC-TSA (in vitro)
- AURKB (aurora kinase B): T232 APsLRRktMCGtLDy in Pkinase (in vivo)
- LATS1 (large tumor suppressor kinase 1): T1079 EHAFyEFtFRRFFDD (in vitro)
- NR3C1 (nuclear receptor subfamily 3 group C member 1): S682 VPkDGLksQELFDEI in Hormone_recep (in vitro); T562 StWRIMTtLNMLGGR in Hormone_recep (in vitro); T668 EEYLCMKtLLLLSSV in Hormone_recep (in vitro); S746 TFLDKTMsIEFPEML (in vitro)
- FOXO1 (forkhead box O1): S212 SSAGWkNsIRHNLsL in Forkhead (in vitro); S218 NsIRHNLsLHSkFIR in Forkhead (in vitro); S235 NEGTGKssWWMLNPE in Forkhead (in vitro); S234 QNEGTGKssWWMLNP in Forkhead (in vitro)
- PRKAA1 (protein kinase AMP-activated catalytic subunit alpha 1): T183 sDGEFLRtsCGsPNy in Pkinase (in vitro)
- STK4 (serine/threonine kinase 4): T183 DtMAkRNtVIGTPFW in Pkinase (in vivo and in vitro); T353 TMTDGANtMIEHDDt (in vitro); T367 tLPSQLGtMVINAED (in vitro)
- GJA1 (gap junction protein alpha 1): S255 HAtsGALsPAkDCGs (in vivo and in vitro)
- UNC5B (unc-5 netrin receptor B): T428 FHPVNFKtARPSNPQ (in vivo)
- TNNI3 (troponin I3, cardiac type): T129 ITEIADLtQkIFDLR in Troponin (in vivo and in vitro); T143 RGKFKRPtLRrVrIs in Troponin (in vivo and in vitro); T31 sNyRAyAtEPHAKKK in Troponin-I_N (in vivo and in vitro); T51 sRKLQLKtLLLQIAK in Troponin (in vivo and in vitro)
- H2AX (H2A.X variant histone): S139 GkkAtQAsQEy____ (in vivo and in vitro)
- FOXO3 (forkhead box O3): S243 INPDGGksGkAPRRR in Forkhead (in vitro); S209 SSAGWkNsIRHNLsL in Forkhead (in vivo and in vitro); S231 QNEGTGKssWWIINP in Forkhead (in vitro); S232 NEGTGKssWWIINPD in Forkhead (in vitro); S215 NsIRHNLsLHSRFMR in Forkhead (in vitro)
- H2BC3 (H2B clustered histone 3): S14 APAPkkGskkAItkA in Histone (in vivo and in vitro)
- MOB1B (MOB kinase activator 1B): T35 LLkHAEAtLGsGNLR in Mob1_phocein (in vitro); T12 FGsRssktFKPkkNI (in vitro)
- STK38 (serine/threonine kinase 38): T444 DWVFINytyKRFEGL in Pkinase_C (in vivo)
- ABL1 (ABL proto-oncogene 1, non-receptor tyrosine kinase): T735 DTEWRSVtLPRDLQS (in vitro)
- MAP1LC3B (microtubule associated protein 1 light chain 3 beta): T50 QLPVLDktkFLVPDH in ATG8 (in vivo and in vitro)
